AP3S1 (Homo sapiens): relations recorded in Comparative Toxicogenomics Database
This database curates links between chemicals and genes. Its gene-to-gene pairs are inferred by rule, often only because both genes are linked to the same chemical, so the cited papers may not show a direct effect.

AP3S1 has its expression controlled by FGF2 [PMID 37664457]; INS [PMID 28628672]; NAT10 [PMID 35877022]; TP53 [PMID 15016801].
AP3S1 has its state changed by AQP7 [PMID 11972053, 32406909]; AQP9 [PMID 11972053, 19341753, 32406909]; AS3MT [PMID 28537708, 32406909]; CTSL [PMID 23968587, 32406909]; GSTO1 [PMID 16930657, 32406909]; PNP [PMID 12928150, 19248796, 32406909]; SLCO1B1 [PMID 16479312, 32406909].
AP3S1 is affected by (+)-catechin [PMID 24763279]; 3-isobutyl-1-methyl-7H-xanthine [PMID 28628672]; 4,4'-sulfonyldiphenol [PMID 34186270]; 5-fluorouracil; Arsenic Trioxide [PMID 15761015, 20458559]; aflatoxin B1 [PMID 27153756]; all-trans-retinoic acid [PMID 33167477]; aristolochic acid A [PMID 33212167]; arsenite(3-) [PMID 32406909]; atrazine [PMID 22378314]; bisphenol A [PMID 29275510, 31601247, 33221593]; bisphenol F [PMID 28628672]; dexamethasone [PMID 28628672]; ethanol [PMID 29432896]; indometacin [PMID 28628672]; ivermectin [PMID 32959892]; sunitinib [PMID 31533062].
AP3S1 is in a complex with G3BP1.